Dravet syndrome
Homo sapiens pathway, WikiPathways WP5200
Classified as: disease pathway; GABAergic interneuron; pyramidal neuron; neuron; Dravet syndrome

Dravet syndrome is a rare form of epilepsy. Between 70% and 80% of patients carry sodium channel α1 subunit gene (SCN1A) loss of function mutations. Truncating mutations (early stop codon) account for about 40% and have a significant correlation with an earlier age of seizures onset. The mutations lead to haploinsufficiency of the voltage-gated sodium channel α subunit NaV1.1 in the of GABAergic inhibitory interneurons in the brain. 
Mutations in other genes like KCNA1, CHD2, PCDH19 and STXBP1 can also lead to Dravet syndrome.

Steps of the pathway (the order is not curated; it follows the arrows of the diagram):
1. Na⁺ -> Na⁺ (inhibited by Nav1.6 (SCN8A))
2. Na⁺ -> Na⁺ (catalysed by Nav1.1 (SCN1A) [sarcoplasmic reticulum])
3. Na⁺ stimulates Kv1.2 (KCNA2)
4. (SCN3B, SCN2B, SCN1B, SCN4B) binds Nav1.1 (SCN1A) [sarcoplasmic reticulum]
5. Nav1.1 (SCN1A) [sarcoplasmic reticulum] => Nav1.1 (SCN1A) [sarcoplasmic reticulum] (catalysed by AKT1 [sarcoplasmic reticulum])
6. SCN1B [sarcoplasmic reticulum] -| Nav1.3 (SCN3A) [sarcoplasmic reticulum] (In absence of SCN1B, expression of SCN3A is found in interneurons in the hippocampus and dentate gyrus in mice while not present in wild type; PMID 15102918)
7. SCN1B [sarcoplasmic reticulum] stimulates Nav1.1 (SCN1A) [sarcoplasmic reticulum] (PMID 15102918)
8. SCN4B [sarcoplasmic reticulum] stimulates Nav1.1 (SCN1A) [sarcoplasmic reticulum]
9. SNTA1 [sarcoplasmic reticulum] -> Nav1.1 (SCN1A) [sarcoplasmic reticulum] (PMID 9412493)
10. GABA [vesicle] -> GABA (catalysed by Syntaxin [vesicle])
11. depolarization action potential is linked to PRKCA
12. STXBP1 => STXBP1 (catalysed by PRKCA; PMID 17442248)
13. STXBP1 stimulates Syntaxin [vesicle]
14. PIK3CA stimulates PRR5L:MLST8:PRR5:MAPKAP1:RICTOR:MTOR complex (PMID 30425336)
15. PRR5L:MLST8:PRR5:MAPKAP1:RICTOR:MTOR complex stimulates AKT1 [sarcoplasmic reticulum] (PMID 30425336)
16. FGF13 binds Nav1.1 (SCN1A) [sarcoplasmic reticulum] (PMID 21566136)
17. Ca²⁺ stimulates CALM1 (PMID 21726526)
18. Ca²⁺ is required for PCDH19
19. CALM1 stimulates CAMK2A (PMID 21726526)
20. CAMK2A -| Nav1.1 (SCN1A) [sarcoplasmic reticulum] (PMID 21726526)
21. TNF stimulates Nav1.1 (SCN1A) [sarcoplasmic reticulum] (PMID 26112872)
22. TNF stimulates NFKB1 (PMID 26112872, 15077147)
23. TNF stimulates MAPK11 (PMID 26112872)
24. NFKB1 stimulates Nav1.1 (SCN1A) [sarcoplasmic reticulum] (PMID 26112872)
25. MAPK11 stimulates Nav1.1 (SCN1A) [sarcoplasmic reticulum] (PMID 26112872)
26. CHD2 [nucleus] -> SCN1A [nucleus]
27. SCN1A [nucleus] drives transcription or translation of Nav1.1 (SCN1A) [sarcoplasmic reticulum] (stimulated by TNF; PMID 31904125, 26112872)
28. K⁺ -> K⁺ (catalysed by Kv1.2 (KCNA2))
29. K⁺ -> K⁺
30. K⁺ -> K⁺ (catalysed by HCN1)

Gene products (29): PRR5L, PRKCA, SNTA1, MLST8, SCN8A, SCN2A, PRR5, KCNA2, SCN1A, FGF13, MAPKAP1, STXBP1, SCN3B, NFKB1, HCN1, CHD2, CAMK2A, PCDH19, RICTOR, SCN3A, PIK3CA, SCN2B, MTOR, TNF, AKT1, CALM1, MAPK11, SCN1B, SCN4B

Small molecules: K⁺, Ca²⁺, GABA, Syntaxin, Na⁺

Diagram labels: Voltage-gated sodium channels, alpha subunits; Nav1.1 voltage-gated sodium channel; Exocytosis of neurotransmitters (GABA) in synaptic cleft; mTORC2; α subunit binds only two different β subunits, either a β1 or β3 and a β2 or β4.; repolarization after action potential; cell-cell adhesion and recognition; influences gene expression by chromatin modelling; Nucleus; GABAergic inhibitory interneuron; Excitatory pyramidal neuron
Notes on components:
- SNTA1: Guides the positioning of Nav1.1 on the membrane
References:
- Gee SH et al. (1998) Interaction of muscle and brain sodium channels with multiple members of the syntrophin family of dystrophin-associated proteins. J Neurosci. PMID 9412493
- Wierda KD et al. (2007) Interdependence of PKC-dependent and PKC-independent pathways for presynaptic plasticity. Neuron. PMID 17442248
- Gaudioso C et al. (2011) Calmodulin and calcium differentially regulate the neuronal Nav1.1 voltage-dependent sodium channel. Biochem Biophys Res Commun. PMID 21726526
- Mei D et al. (2019) Dravet syndrome as part of the clinical and genetic spectrum of sodium channel epilepsies and encephalopathies. Epilepsia. PMID 31904125
- Chen W et al. (2015) Tumor necrosis factor-α enhances voltage-gated Na⁺ currents in primary culture of mouse cortical neurons. J Neuroinflammation. PMID 26112872
- Wang C et al. (2011) Identification of novel interaction sites that determine specificity between fibroblast growth factor homologous factors and voltage-gated sodium channels. J Biol Chem. PMID 21566136
- Mossmann D et al. (2018) mTOR signalling and cellular metabolism are mutual determinants in cancer. Nat Rev Cancer. PMID 30425336
- Chen C et al. (2004) Mice lacking sodium channel beta1 subunits display defects in neuronal excitability, sodium channel expression, and nodal architecture. J Neurosci. PMID 15102918
- Bouza AA et al. (2018) Voltage-Gated Sodium Channel β Subunits and Their Related Diseases. Handb Exp Pharmacol. PMID 28965169
- Wada T et al. (2004) Mitogen-activated protein kinases in apoptosis regulation. Oncogene. PMID 15077147